Type: complex
Organism: Homo sapiens

Curated causal relations that act on it:
HEATR1 (HEAT repeat-containing protein 1) is a component of [this complex].
  Evidence (PMID 29414516; Homo sapiens): The small subunit processome is the first precursor of the small eukaryotic ribosomal subunit. Eukaryotic ribosome biogenesis is initiated by the seven-subunit UtpA complex (Utp4, Utp5, Utp8, Utp9, Utp10, Utp15 & Utp17).

NOL11 (Nucleolar protein 11) is a component of [this complex].
  Evidence (PMID 29414516; Homo sapiens): The small subunit processome is the first precursor of the small eukaryotic ribosomal subunit. Eukaryotic ribosome biogenesis is initiated by the seven-subunit UtpA complex (Utp4, Utp5, Utp8, Utp9, Utp10, Utp15 & Utp17).

UTP15 (U3 small nucleolar RNA-associated protein 15 homolog) is a component of [this complex].
  Evidence (PMID 29414516; Homo sapiens): The small subunit processome is the first precursor of the small eukaryotic ribosomal subunit. Eukaryotic ribosome biogenesis is initiated by the seven-subunit UtpA complex (Utp4, Utp5, Utp8, Utp9, Utp10, Utp15 & Utp17).

UTP4 (U3 small nucleolar RNA-associated protein 4 homolog) is a component of [this complex].
  Evidence (PMID 29414516; Homo sapiens): The small subunit processome is the first precursor of the small eukaryotic ribosomal subunit. Eukaryotic ribosome biogenesis is initiated by the seven-subunit UtpA complex (Utp4, Utp5, Utp8, Utp9, Utp10, Utp15 & Utp17).

WDR43 (WD repeat-containing protein 43) is a component of [this complex].
  Evidence (PMID 29414516; Homo sapiens): The small subunit processome is the first precursor of the small eukaryotic ribosomal subunit. Eukaryotic ribosome biogenesis is initiated by the seven-subunit UtpA complex (Utp4, Utp5, Utp8, Utp9, Utp10, Utp15 & Utp17).

WDR75 (WD repeat-containing protein 75) is a component of [this complex].
  Evidence (PMID 29414516; Homo sapiens): The small subunit processome is the first precursor of the small eukaryotic ribosomal subunit. Eukaryotic ribosome biogenesis is initiated by the seven-subunit UtpA complex (Utp4, Utp5, Utp8, Utp9, Utp10, Utp15 & Utp17).

Regulated entity: UTP-A complex
Identifier: SIGNOR-C587
Members: NOL11, WDR75, UTP15, HEATR1, WDR43, UTP4